HPCA (Homo sapiens): relations recorded in Comparative Toxicogenomics Database
This database curates links between chemicals and genes. Its gene-to-gene pairs are inferred by rule, often only because both genes are linked to the same chemical, so the cited papers may not show a direct effect.

HPCA is affected by 8-Br-cAMP [PMID 22079614]; Arsenic Trioxide [PMID 20458559]; CGP 52608 [PMID 28238834]; Resveratrol [PMID 23557933]; benzo[a]pyrene [PMID 22316170, 27901495]; bisphenol A [PMID 31601247, 32156529, 33670352]; butanal [PMID 26079696]; cadmium atom [PMID 35301059]; copper(II) sulfate [PMID 19549813]; ethylparaben [PMID 37690743]; ivermectin [PMID 32959892]; lead(0) [PMID 28903495]; propanal [PMID 26079696].
HPCA is in a complex with RORA.